Organism: Blochmanniella floridana

Sub-pathway: L-leucine from 3-methyl-2-oxobutanoate
Step 1 of 4: 2-isopropylmalate synthase, gene leuA (Bfl133), UniProt Q7VQJ6, EC 2.3.3.13
  3-methyl-2-oxobutanoate + acetyl-CoA + H2O = (2S)-2-isopropylmalate + CoA + H(+) [RHEA:21524]
  Cofactors: Mn(2+)
  Location: Cytoplasm
  Function: Catalyzes the condensation of the acetyl group of acetyl-CoA with 3-methyl-2-oxobutanoate (2-ketoisovalerate) to form 3-carboxy-3-hydroxy-4-methylpentanoate (2-isopropylmalate).
  Evidence for the pathway: by sequence model
Step 2 of 4: 3-isopropylmalate dehydratase large subunit, gene leuC (Bfl131), UniProt Q7VQJ8, EC 4.2.1.33
  (2R,3S)-3-isopropylmalate = (2S)-2-isopropylmalate [RHEA:32287]
  Cofactors: [4Fe-4S] cluster
  Function: Catalyzes the isomerization between 2-isopropylmalate and 3-isopropylmalate, via the formation of 2-isopropylmaleate.
  Evidence for the pathway: by sequence model
Step 2 of 4: 3-isopropylmalate dehydratase small subunit, gene leuD (Bfl130), UniProt Q7VQJ9, EC 4.2.1.33
  (2R,3S)-3-isopropylmalate = (2S)-2-isopropylmalate [RHEA:32287]
  Function: Catalyzes the isomerization between 2-isopropylmalate and 3-isopropylmalate, via the formation of 2-isopropylmaleate.
  Evidence for the pathway: by sequence model
Step 3 of 4: 3-isopropylmalate dehydrogenase, gene leuB (Bfl132), UniProt Q7VQJ7, EC 1.1.1.85
  (2R,3S)-3-isopropylmalate + NAD(+) = 4-methyl-2-oxopentanoate + CO2 + NADH [RHEA:32271]
  Cofactors: Mg(2+), Mn(2+)
  Location: Cytoplasm
  Function: Catalyzes the oxidation of 3-carboxy-2-hydroxy-4-methylpentanoate (3-isopropylmalate) to 3-carboxy-4-methyl-2-oxopentanoate. The product decarboxylates to 4-methyl-2 oxopentanoate.
  Evidence for the pathway: by sequence model

Pathway: L-leucine biosynthesis (amino-acid biosynthesis) in Blochmanniella floridana.
